MNXR168623: reaction in the MetaNetX namespace

Reaction: a 2-acyl-sn-glycero-3-phosphocholine (MNXM1108087) + an N-acyl-1,2-diacyl-sn-glycero-3-phosphoethanolamine (MNXM739009) = a 1,2-diacyl-sn-glycero-3-phosphoethanolamine (MNXM1108118) + a 1,2-diacyl-sn-glycero-3-phosphocholine (MNXM1364390)
Not balanced or not checked.
Compounds:
- a 2-acyl-sn-glycero-3-phosphocholine (MNXM1108087; chebi:57875), C9H19NO7P*, charge 0, SMILES [*]C(=O)O[C@H](CO)COP(=O)([O-])OCC[N+](C)(C)C
- an N-acyl-1,2-diacyl-sn-glycero-3-phosphoethanolamine (MNXM739009; chebi:62537), C8H10NO9P*3, charge -1, SMILES [*]C(=O)NCCOP(=O)([O-])OC[C@@H](COC([*])=O)OC([*])=O
- a 1,2-diacyl-sn-glycero-3-phosphoethanolamine (MNXM1108118; chebi:64612), C7H12NO8P*2, charge 0, SMILES [*]C(=O)OC[C@H](COP(=O)([O-])OCC[NH3+])OC([*])=O
- a 1,2-diacyl-sn-glycero-3-phosphocholine (MNXM1364390; chebi:57643), C10H18NO8P*2, charge 0, SMILES [*]C(=O)OC[C@H](COP(=O)([O-])OCC[N+](C)(C)C)OC([*])=O

The same reaction in each source database:
- Rhea 45188: a 1,2-diacyl-sn-glycero-3-phosphoethanolamine + a 1,2-diacyl-sn-glycero-3-phosphocholine = an N-acyl-1,2-diacyl-sn-glycero-3-phosphoethanolamine + a 2-acyl-sn-glycero-3-phosphocholine + H(+)
